Compound: D-Gluconic acid
KEGG compound C00257
Also called: D-Gluconate; D-gluco-Hexonic acid

[Properties]
- Formula: C6H12O7
- Exact mass: 196.0583
- Mol weight: 196.16

[Reactions]
- D-Glucono-1,5-lactone + H2O <=> D-Gluconic acid (R01519, EC 3.1.1.17)
- D-Gluconic acid <=> 2-Dehydro-3-deoxy-D-gluconate + H2O (R01538, EC 4.2.1.140, 4.2.1.39)
- ATP + D-Gluconic acid <=> ADP + 6-Phospho-D-gluconate (R01737, EC 2.7.1.12)
- D-Gluconic acid + NAD+ <=> 5-Dehydro-D-gluconate + NADH + H+ (R01738, EC 1.1.1.69)
- D-Gluconic acid + NADP+ <=> 2-Keto-D-gluconic acid + NADPH + H+ (R01739, EC 1.1.1.215)
- D-Gluconic acid + NADP+ <=> 5-Dehydro-D-gluconate + NADPH + H+ (R01740, EC 1.1.1.69)
- D-Gluconic acid + FAD <=> 2-Keto-D-gluconic acid + FADH2 (R01741, EC 1.1.99.3)
- D-Gluconic acid + Acceptor <=> 2-Keto-D-gluconic acid + Reduced acceptor (R01742, EC 1.1.99.3)
- Cellobionate + Orthophosphate <=> D-Glucose 1-phosphate + D-Gluconic acid (R10832, EC 2.4.1.321)

[Pathways]
- Pentose phosphate pathway (map00030)
- Metabolic pathways (map01100)
- Biosynthesis of secondary metabolites (map01110)
- Microbial metabolism in diverse environments (map01120)
- Carbon metabolism (map01200)

[Modules]
- Semi-phosphorylative Entner-Doudoroff pathway, gluconate => glycerate-3P (M00308)
- Non-phosphorylative Entner-Doudoroff pathway, gluconate/galactonate => glycerate (M00309)
- Semi-phosphorylative Entner-Doudoroff pathway, gluconate/galactonate => glycerate-3P (M00633)

[Classification]
- Compounds with biological roles > Carbohydrates > Monosaccharides > Sugar acids
- Risk category of Japanese OTC drugs > Third-class OTC drugs > Inorganic and organic chemicals > Calcium gluconate

[Cross-references]
- CAS: 526-95-4
- PubChem: 3556
- KNApSAcK: C00007303 C00034850
- PDB-CCD: GCO[PDBj]
- NIKKAJI: J3.286G
